Reaction class: N1b-N1c:*-C1b:C1a+C1a-C1a+C1a
KEGG reaction class RC01808 (atom-type changes at the reaction centre, the different atoms and the matched atoms)

## Substrate-product pairs
- Dimethylamine / Citalopram

## Reactions
- Citalopram + Oxygen + H2O <=> Citalopram aldehyde + Dimethylamine + Hydrogen peroxide (R08346)

## Orthologs
- monoamine oxidase [EC:1.4.3.4] (K00274)
